Regulator: SCHEMBL14517914
Type: chemical
Organism: Homo sapiens
Identifier: CID:10016910

Targets:
- SCHEMBL14517914 (chemical) down-regulates CHEK1 by chemical inhibition. PMID 20068082
- SCHEMBL14517914 (chemical) down-regulates CHEK2 by chemical inhibition. PMID 20068082